Defining the structure of the NF-ĸB pathway in human immune cells using quantitative proteomic data
Defining the structure of the NF-ĸB pathway in human immune cells using quantitative proteomic data. Fatma O. Kok, et al. Cell Signal. 2021 Dec;88:110154. PMC8573605, F1

The NF-κB pathway. Schematic overview of the NF-ĸB pathway and its component factors (A) and (B) the proteomic data from human primary cell types from analysed. CD4, CD4+ T cells; CD4 CM, CD4+ central memory T cells; CD4 EM, CD4+ effector memory T cells; CD4 EMRA, CD4+CD45+ effector memory T cells; CD8, CD8+ T cells; T reg, regulatory T cells; NK bright, natural killer cells CD56high; NK dim, natural killer cells CD56low; MO classical, monocytes CD14+CD16−; MO intermediate, monocytes CD14+CD16low; MO non-classical, monocytes CD14+CD16+; mDC, myeloid dendritic cells; pDCs, plasmacytoid dendritic cells. Interactions are indicated by black lines; phosphorylation by dashed purple lines; and inhibition by blue lines. (For interpretation of the references to colour in this figure legend, the reader is referred to the web version of this article.)

Candidate Homo sapiens genes, from OCR of the figure and alias matching: RELA, BCL3, RELB, CD4, PDC
Candidate Mus musculus genes, from OCR of the figure and alias matching: Rela, Relb, Cd4, Cm, Em, Pdc
